Pathway figure: (i) Biogenesis and secretion of extracellular vesicles (EVs) such as MVs and exosomes
Paper: Extracellular Vesicles As Modulators of Tumor Microenvironment and Disease Progression in Glioma. Abir Mondal, et al. Front Oncol. 2017;7:144. PMC5498789, Figure 1
Text mining of the figure suggests these Homo sapiens genes: RAB29, RABL2B, RABL3, RAB11A, RAB40AL, RAB28, RAB11B, RAB33A, RAB34, RABL2A, RAB2B, RAB30, STAT6, RAB6C, STAT2, RAB6B, RAB3D, STAT1, RAB38, RAB9A, RAB33B, RAB35, RAB31, TYK2, JAK2, RAB42, RAB3C, RAB39B, RAB40A, RAB12, RAB36, RAB10, RAB26, RAB32, RAB3A, RAB3B, RAB4A, RAB5A, RAB37, RAB7B, RAB43, RAB41, RAB5C, RAB18, RAB21, RAB1A, RAB2A, RAB19, RAB8A, RAB9B, RAB14, STAT3, RAB23, RAB8B, RAB4B, RAB40B, STAT4, STAT5A, STAT5B, CDKN2A, JAK3, JAK1, RAB13, RAB24, RAB5B, RAB6A, RAB25, RAB22A, RAB39A, RAB20, RAB17, IFT22, RAB40C, RAB44, RAB15, RAB27A, RAB27B, RAB7A, RAB1B

Caption: (i) Biogenesis and secretion of extracellular vesicles (EVs) such as MVs and exosomes. Sorting of cargo molecules in multivesicular bodies (MVBs) occur in an endosomal sorting complex required for transport (ESCRT)-dependent manner. Exosomes are of endosomal origin and their secretion is mediated by Rab GTPase family proteins and the Wnt5a-Ca++ non-canonical pathway. In an alternative pathway, the release of MVs is governed by ADP-ribosylation factor 6 (ARF6) and membrane lipid microdomains. (ii) Uptake of EVs by recipient cells or binding of surface ligands of EVs to recipient cells is followed by downstream molecular cascades resulting in processes like angiogenesis, therapy resistance, immune modulation, and metabolic reprogramming, (A) angiogenesis; tumor-derived EVs modulate the formation of blood vessels, which supports glioma progression, (B) therapy resistance; exosomes or MVs carry cytokines, which may further activate STAT3 protein via cytokine receptors and ultimately leads to proneural–mesenchymal transition (PMT) and a radiation-resistant phenotype of glioma (). Activation of STAT3 signaling also promotes temozolomide resistance of glioma (). (C) Immune modulation; glioma-derived exosomes are able to inactivate immune responses by inhibiting T-cell maturation and changes in phenotypes of monocytes and (D) metabolic reprogramming; possible through transfer of metabolic enzymes to tumor-associated cells via EVs and in turn tumor cells acquire energy and nutrients, which support glioma growth.
